iECNA114_1301: ROS Detoxification
Organism: Escherichia coli NA114
2 reactions and 4 genes.
The model file names no subsystems; reactions are grouped by the subsystem or pathway that their identifiers have in BiGG, VMH, KEGG or MetaCyc, so a group may be only a fragment of its pathway.

1. Catalase (CAT), EC 1.11.1.21, 1.11.1.6
   2 Hydrogen peroxide → 2 H2O + O2  (cytosol)
   Genes: katE [ECNA114_1777] or katG [ECNA114_4083] Closed in the default model.

2. Superoxide dismutase (SPODM), EC 1.15.1.1
   2 H+ + 2 Superoxide anion → Hydrogen peroxide + O2  (cytosol)
   Genes: sodA [ECNA114_4007] or sodB [ECNA114_1703] Closed in the default model.